MNXR133106: beta-glucosidase

Reaction: H(+) + beta-D-xylose + 4-nitrophenol = 4-nitrophenyl beta-D-xyloside + H2O
Mass and charge balanced.
Compounds:
- H(+) (MNXM1; mnx:PROTON), H, charge 1, SMILES [H+]
- beta-D-xylose (MNXM5071; chebi:28161), C5H10O5, charge 0, SMILES O[C@@H]1[C@@H](O)[C@H](O)OC[C@H]1O
- 4-nitrophenol (MNXM526; chebi:57917), C6H4NO3, charge -1, SMILES O=[N+]([O-])C1=CC=C([O-])C=C1
- 4-nitrophenyl beta-D-xyloside (MNXM66248; chebi:90148), C11H13NO7, charge 0, SMILES O=[N+]([O-])C1=CC=C(O[C@@H]2OC[C@@H](O)[C@H](O)[C@H]2O)C=C1
- H2O (WATER; mnx:WATER), H2O, charge 0, SMILES [H]O[H]
EC numbers: 3.2.1.21 (beta-glucosidase); 3.2.1.37 (xylan 1,4-beta-xylosidase); 3.2.1.55 (non-reducing end alpha-L-arabinofuranosidase)

The same reaction in each source database:
- SABIO-RK 6989: H2O + p-Nitrophenyl-beta-D-xylopyranoside = beta-D-Xylose + p-Nitrophenol
